# NR2F2 (nuclear receptor subfamily 2 group F member 2)

Organism: Homo sapiens
Source: HTRIdb
Content: experimentally verified transcription factor binding to human genes, grouped by technique and paper

Electrophoretic Mobility Shift Assay, PMID 11981036 (1):
- PPARA (peroxisome proliferator activated receptor alpha)
